hsa-miR-183*
Organism: Homo sapiens
Identifier: MIMAT0004560

Regulation collected from pathway and interaction resources:
1. ZEB1 (Zinc finger E-box-binding homeobox 1) inhibits (majority of sources) or activates hsa-miR-183* [TransmiR; PMID 19935649, 24277930, 25394902]
2. CTNNB1 (Catenin beta-1) induces transcription of hsa-miR-183* [TransmiR; PMID 24335145, 25813403]
3. HIF1A (Hypoxia-inducible factor 1-alpha) induces transcription of hsa-miR-183* [TransmiR; PMID 26205124, 26309161]
4. SOX2 (Transcription factor SOX-2) induces transcription of hsa-miR-183* [TransmiR; PMID 25156079, 27226706]
5. CDKN1A (Cyclin-dependent kinase inhibitor 1) regulates transcription of hsa-miR-183* [TransmiR; PMID 24277930]
6. EGR1 (Early growth response protein 1) regulates transcription of hsa-miR-183* [TransmiR; PMID 20811575]
7. ETS1 (Protein C-ets-1) represses transcription of hsa-miR-183* [TransmiR; PMID 24080728]
8. FOXP3 (Forkhead box protein P3) induces transcription of hsa-miR-183* [TransmiR; PMID 22705645]
9. HDAC2 (Histone deacetylase 2) represses transcription of hsa-miR-183* [TransmiR; PMID 23625969]
10. HNF4A (Hepatocyte nuclear factor 4-alpha) induces transcription of hsa-miR-183* [TransmiR; PMID 24335145]
11. HSF2 (Heat shock factor protein 2) induces transcription of hsa-miR-183* [TransmiR; PMID 25394902]
12. KLF4 (Krueppel-like factor 4) induces transcription of hsa-miR-183* [TransmiR; PMID 28412746]
13. LEF1 (Lymphoid enhancer-binding factor 1) induces transcription of hsa-miR-183* [TransmiR; PMID 24335145]
14. MYCN (N-myc proto-oncogene protein) represses transcription of hsa-miR-183* [TransmiR; PMID 23625969]
15. RELA (Transcription factor p65) induces transcription of hsa-miR-183* [TransmiR; PMID 28122586]
16. SREBF2 (Sterol regulatory element-binding protein 2) induces transcription of hsa-miR-183* [TransmiR; PMID 23823476]
17. STAT3 (Signal transducer and activator of transcription 3) induces transcription of hsa-miR-183* [TransmiR; PMID 25873390]
18. STAT5A (Signal transducer and activator of transcription 5A) induces transcription of hsa-miR-183* [TransmiR; PMID 25873390]